EC 1.14.14.169: eupatolide synthase

Reaction catalysed:
- 8beta-hydroxygermacra-1(10),4,11(13)-trien-12-oate + reduced [NADPH--hemoprotein reductase] + O2 = eupatolide + oxidized [NADPH--hemoprotein reductase] + 2 H2O
Other names: CYP71DD6
Comments:
- A cytochrome P450 (heme-thiolate) protein from the plant Helianthus annuus (common sunflower).
Class: Oxidoreductases (EC 1.-.-.-) > Acting on paired donors, with incorporation or reduction of molecular oxygen. The oxygen incorporated need not be derived from O2 (EC 1.14.-.-) > With reduced flavin or flavoprotein as one donor, and incorporation of one atom of oxygen (EC 1.14.14.-)
Rhea reactions: 8beta-hydroxygermacra-1(10),4,11(13)-trien-12-oate + reduced [NADPH--hemoprotein reductase] + O2 = eupatolide + oxidized [NADPH--hemoprotein reductase] + 2 H2O (RHEA:57972)
Cofactors recorded on its proteins: heme (1)
Pathways recorded on its proteins:
- Secondary metabolite biosynthesis; terpenoid biosynthesis (1)

Swiss-Prot proteins (1 in 1 organisms):
- Helianthus annuus (Common sunflower): CYP71DD6 (F8S1H8)
